Organism: Pseudomonas aeruginosa PAO1
Location: Cytoplasmic Membrane
General function: transport
Specific function: protein transporter activity

Gene Ontology:
Component: membrane
Function: protein transporter activity
Process: transport

Protein: transport protein ExbB2 (exbB2, PA0693)